Organism: Homo sapiens
Category: Metabolite Pathway / Drug Action

## Proteins
Nuclear factor NF-kappa-B p105 subunit (NFKB1, P19838); Inositol 1,4,5-trisphosphate receptor type 1 (ITPR1, Q14643); Protein kinase C alpha type (PRKCA, P17252); Voltage-dependent P/Q-type calcium channel subunit alpha-1A (CACNA1A, O00555); Voltage-dependent L-type calcium channel subunit beta-1 (CACNB1, Q02641); Voltage-dependent calcium channel subunit alpha-2/delta-2 (CACNA2D2, Q9NY47); Histamine H1 receptor (HRH1, P35367); Phospholipase

## Genes in the diagram
PRKCB, GNAQ, PLCB1

## Compounds and other labels in the diagram
Antigen; Calcium; Clemastine; diacylglycerol; Doxylamine; Histamine; Inhibition; Inositol 1,4,5-trisphosphate; Phosphatidylinositol 4,5-bisphosphate; Protein

## Summary
Benzquinamide is a first-generation ethanolamine H1-antihistamine. H1-antihistamines interfere with the agonist action of histamine at the H1 receptor and are administered to attenuate inflammatory process in order to treat conditions such as allergic rhinitis, allergic conjunctivitis, and urticaria. Reducing the activity of the NF-κB immune response transcription factor through the phospholipase C and the phosphatidylinositol (PIP2) signalling pathways also decreases antigen presentation and the expression of pro-inflammatory cytokines, cell adhesion molecules, and chemotactic factors. Furthermore, lowering calcium ion concentration leads to increased mast cell stability which reduces further histamine release. First-generation antihistamines readily cross the blood-brain barrier and cause sedation and other adverse central nervous system (CNS) effects (e.g. nervousness and insomnia). Second-generation antihistamines are more selective for H1-receptors of the peripheral nervous system (PNS) and do not cross the blood-brain barrier. Consequently, these newer drugs elicit fewer adverse drug reactions.

## References
PMID 22035879, PMID 7913608, PMID 2174351, PMID 31869110, PMID 11118617, PMID 10760467, PMID 9628581, PMID 7945203, PMID 7852357, PMID 7500840, PMID 11176968, PMID 10049321, PMID 8898206, PMID 1385409, PMID 1309651, PMID 7916667, PMID 9880589, PMID 10766861, PMID 10762351, PMID 3755548, PMID 3666134

Pathway: Benzquinamide H1-Antihistamine Immune Response Action Pathway (SMP0175159)